Fatty acid biosynthesis (pathway)

ModelSEED model template for human. Each reaction is followed by the functional roles that bring it into a model.

NADH + 2 H+ + But-2-enoyl-[acyl-carrier protein] => NAD + Butyryl-ACP (rxn05322; conditional)
  requires: Enoyl-[acyl-carrier-protein] reductase [NADH] (EC 1.3.1.9) OR enoyl-[acyl-carrier-protein] reductase (NADH) (EC 1.3.1.9)
NADH + 2 H+ + (2E)-Tetradecenoyl-[acp] => NAD + Myristoyl-ACP (rxn05323; conditional)
  requires: Enoyl-[acyl-carrier-protein] reductase [NADH] (EC 1.3.1.9) OR enoyl-[acyl-carrier-protein] reductase (NADH) (EC 1.3.1.9)
NADH + 2 H+ + (2E)-Dodecenoyl-[acp] => NAD + Dodecanoyl-ACP (rxn05324; conditional)
  requires: Enoyl-[acyl-carrier-protein] reductase [NADH] (EC 1.3.1.9) OR enoyl-[acyl-carrier-protein] reductase (NADH) (EC 1.3.1.9)
NADH + H+ + (2E)-Octenoyl-[acp] => NAD + Octanoyl-ACP (rxn05325; conditional)
  requires: Enoyl-[acyl-carrier-protein] reductase [NADH] (EC 1.3.1.9) OR enoyl-[acyl-carrier-protein] reductase (NADH) (EC 1.3.1.9)
NADH + H+ + (2E)-Hexenoyl-[acp] => NAD + Hexanoyl-ACP (rxn05326; conditional)
  requires: Enoyl-[acyl-carrier-protein] reductase [NADH] (EC 1.3.1.9) OR enoyl-[acyl-carrier-protein] reductase (NADH) (EC 1.3.1.9)
NADH + 2 H+ + (2E)-Decenoyl-[acp] => NAD + Decanoyl-ACP (rxn05327; conditional)
  requires: Enoyl-[acyl-carrier-protein] reductase [NADH] (EC 1.3.1.9) OR enoyl-[acyl-carrier-protein] reductase (NADH) (EC 1.3.1.9)
NADH + H+ + (2E)-Hexadecenoyl-[acp] => NAD + hexadecanoyl-acp (rxn05328; conditional)
  requires: Enoyl-[acyl-carrier-protein] reductase [NADH] (EC 1.3.1.9) OR enoyl-[acyl-carrier-protein] reductase (NADH) (EC 1.3.1.9)
(R)-3-Hydroxybutanoyl-[acyl-carrier protein] <=> H2O + But-2-enoyl-[acyl-carrier protein] (rxn05329; conditional)
  requires: 3-hydroxydecanoyl-[acyl-carrier-protein] dehydratase (EC 4.2.1.60) OR (3R)-hydroxymyristoyl-[acyl carrier protein] dehydratase (EC 4.2.1.-)
D-3-Hydroxyhexanoyl-[acp] <=> H2O + (2E)-Hexenoyl-[acp] (rxn05330; conditional)
  requires: 3-hydroxydecanoyl-[acyl-carrier-protein] dehydratase (EC 4.2.1.60) OR (3R)-hydroxymyristoyl-[acyl carrier protein] dehydratase (EC 4.2.1.-)
D-3-Hydroxydodecanoyl-[acp] <=> H2O + (2E)-Dodecenoyl-[acp] (rxn05331; conditional)
  requires: 3-hydroxydecanoyl-[acyl-carrier-protein] dehydratase (EC 4.2.1.60) OR (3R)-hydroxymyristoyl-[acyl carrier protein] dehydratase (EC 4.2.1.-) OR 3-hydroxypalmitoyl-[acyl-carrier-protein] dehydratase (EC 4.2.1.61)
2 H+ + R-3-hydroxypalmitoyl-acyl-carrierprotein- <=> H2O + (2E)-Hexadecenoyl-[acp] (rxn05332; conditional)
  requires: 3-hydroxydecanoyl-[acyl-carrier-protein] dehydratase (EC 4.2.1.60) OR (3R)-hydroxymyristoyl-[acyl carrier protein] dehydratase (EC 4.2.1.-)
(R)-3-Hydroxydecanoyl-[acyl-carrier protein] <=> H2O + H+ + (2E)-Decenoyl-[acp] (rxn05333; conditional)
  requires: 3-hydroxydecanoyl-[acyl-carrier-protein] dehydratase (EC 4.2.1.60) OR (3R)-hydroxymyristoyl-[acyl carrier protein] dehydratase (EC 4.2.1.-) OR 3-hydroxypalmitoyl-[acyl-carrier-protein] dehydratase (EC 4.2.1.61)
(R)-3-Hydroxyoctanoyl-[acyl-carrier protein] <=> H2O + (2E)-Octenoyl-[acp] (rxn05334; conditional)
  requires: 3-hydroxydecanoyl-[acyl-carrier-protein] dehydratase (EC 4.2.1.60) OR (3R)-hydroxymyristoyl-[acyl carrier protein] dehydratase (EC 4.2.1.-) OR 3-hydroxypalmitoyl-[acyl-carrier-protein] dehydratase (EC 4.2.1.61)
HMA <=> H2O + (2E)-Tetradecenoyl-[acp] (rxn05335; conditional)
  requires: 3-hydroxydecanoyl-[acyl-carrier-protein] dehydratase (EC 4.2.1.60) OR (3R)-hydroxymyristoyl-[acyl carrier protein] dehydratase (EC 4.2.1.-)
NADP + 2 H+ + R-3-hydroxypalmitoyl-acyl-carrierprotein- <=> NADPH + 3-oxohexadecanoyl-acp (rxn05336; conditional)
  requires: 3-oxoacyl-[acyl-carrier protein] reductase (EC 1.1.1.100) OR 3-oxoacyl-[acyl-carrier-protein] reductase (EC 1.1.1.100)
NADP + D-3-Hydroxyhexanoyl-[acp] <=> NADPH + 3-Oxohexanoyl-[acp] (rxn05337; conditional)
  requires: 3-oxoacyl-[acyl-carrier protein] reductase (EC 1.1.1.100) OR 3-oxoacyl-[acyl-carrier-protein] reductase (EC 1.1.1.100)
NADP + (R)-3-Hydroxydecanoyl-[acyl-carrier protein] <=> NADPH + H+ + 3-oxodecanoyl-acp (rxn05338; conditional)
  requires: 3-oxoacyl-[acyl-carrier protein] reductase (EC 1.1.1.100) OR 3-oxoacyl-[acyl-carrier-protein] reductase (EC 1.1.1.100)
NADP + (R)-3-Hydroxybutanoyl-[acyl-carrier protein] <=> NADPH + Acetoacetyl-ACP (rxn05339; conditional)
  requires: 3-oxoacyl-[acyl-carrier protein] reductase (EC 1.1.1.100) OR 3-oxoacyl-[acyl-carrier-protein] reductase (EC 1.1.1.100)
NADP + D-3-Hydroxydodecanoyl-[acp] <=> NADPH + 3-oxododecanoyl-acp (rxn05340; conditional)
  requires: 3-oxoacyl-[acyl-carrier protein] reductase (EC 1.1.1.100) OR 3-oxoacyl-[acyl-carrier-protein] reductase (EC 1.1.1.100)
NADP + (R)-3-Hydroxyoctanoyl-[acyl-carrier protein] <=> NADPH + H+ + 3-oxooctanoyl-acp (rxn05341; conditional)
  requires: 3-oxoacyl-[acyl-carrier protein] reductase (EC 1.1.1.100) OR 3-oxoacyl-[acyl-carrier-protein] reductase (EC 1.1.1.100)
NADP + HMA <=> NADPH + 3-oxotetradecanoyl-acp (rxn05342; conditional)
  requires: 3-oxoacyl-[acyl-carrier protein] reductase (EC 1.1.1.100) OR 3-oxoacyl-[acyl-carrier-protein] reductase (EC 1.1.1.100)
Acetyl-CoA + ACP <=> CoA + Acetyl-ACP (rxn05349; conditional)
  requires: 3-oxoacyl-[acyl-carrier-protein] synthase, KASII (EC 2.3.1.41) AND 3-oxoacyl-[acyl-carrier-protein] synthase, KASIII (EC 2.3.1.41)
Malonyl-acyl-carrierprotein- + Acetyl-ACP => CO2 + Acetoacetyl-ACP + ACP (rxn05347; conditional)
  requires: (3-oxoacyl-[acyl-carrier-protein] synthase, KASII (EC 2.3.1.41) AND 3-oxoacyl-[acyl-carrier-protein] synthase, KASIII (EC 2.3.1.41)) OR 3-oxoacyl-[acyl-carrier-protein] synthase, KASI (EC 2.3.1.41)
NADPH + 2 H+ + (2E)-Tetradecenoyl-[acp] => NADP + Myristoyl-ACP (rxn05351; conditional)
  requires: Enoyl-[acyl-carrier-protein] reductase [NADPH] (EC 1.3.1.10)
NADPH + H+ + (2E)-Octenoyl-[acp] => NADP + Octanoyl-ACP (rxn05352; conditional)
  requires: Enoyl-[acyl-carrier-protein] reductase [NADPH] (EC 1.3.1.10)
NADPH + 2 H+ + But-2-enoyl-[acyl-carrier protein] => NADP + Butyryl-ACP (rxn05353; conditional)
  requires: Enoyl-[acyl-carrier-protein] reductase [NADPH] (EC 1.3.1.10)
NADPH + H+ + (2E)-Hexadecenoyl-[acp] => NADP + hexadecanoyl-acp (rxn05354; conditional)
  requires: Enoyl-[acyl-carrier-protein] reductase [NADPH] (EC 1.3.1.10)
NADPH + 2 H+ + (2E)-Dodecenoyl-[acp] => NADP + Dodecanoyl-ACP (rxn05355; conditional)
  requires: Enoyl-[acyl-carrier-protein] reductase [NADPH] (EC 1.3.1.10)
NADPH + 2 H+ + (2E)-Decenoyl-[acp] => NADP + Decanoyl-ACP (rxn05356; conditional)
  requires: Enoyl-[acyl-carrier-protein] reductase [NADPH] (EC 1.3.1.10)
NADPH + H+ + (2E)-Hexenoyl-[acp] => NADP + Hexanoyl-ACP (rxn05357; conditional)
  requires: Enoyl-[acyl-carrier-protein] reductase [NADPH] (EC 1.3.1.10)
CoA + H+ + hexadecanoyl-acp <=> Palmitoyl-CoA + ACP (rxn05458; conditional)
  requires: Malonyl CoA-acyl carrier protein transacylase (EC 2.3.1.39)
H+ + Malonyl-CoA + ACP <=> CoA + Malonyl-acyl-carrierprotein- (rxn05465; conditional)
  requires: Malonyl CoA-acyl carrier protein transacylase (EC 2.3.1.39)
Octanoyl-ACP + Malonyl-acyl-carrierprotein- => CO2 + 3-oxodecanoyl-acp + ACP (rxn05343; conditional)
  requires: (3-oxoacyl-[acyl-carrier-protein] synthase, KASII (EC 2.3.1.41) AND 3-oxoacyl-[acyl-carrier-protein] synthase, KASIII (EC 2.3.1.41)) OR 3-oxoacyl-[acyl-carrier-protein] synthase, KASI (EC 2.3.1.41)
H2O + hexadecanoyl-acp <=> Palmitate + ACP (rxn06033; conditional)
H2O + Octadecenoyl-ACP <=> Oleate + ACP (rxn06251; conditional)
H2O + Dodecanoyl-ACP <=> H+ + ddca + ACP (rxn06556; conditional)
NADPH + H+ + 3-Oxostearoyl-[acp] <=> NADP + 3-Hydroxystearoyl-[acp] (rxn07577; conditional)
  requires: 3-oxoacyl-[acyl-carrier-protein] reductase (EC 1.1.1.100)
3-Hydroxystearoyl-[acp] <=> H2O + (2E)-Octadecenoyl-[acp] (rxn07578; conditional)
NADH + (2E)-Octadecenoyl-[acp] <=> NAD + Stearoyl-[acyl-carrier protein] (rxn07579; conditional)
  requires: Enoyl-[acyl-carrier-protein] reductase [NADH] (EC 1.3.1.9)
H2O + Decanoyl-ACP <=> H+ + Decanoate + ACP (rxn08433; conditional)
H2O + Myristoyl-ACP <=> H+ + Myristic acid + ACP (rxn08434; conditional)
H2O + Octanoyl-ACP <=> H+ + octanoate + ACP (rxn08438; conditional)
H2O + Octadecanoyl-ACP <=> ocdca + ACP (rxn09456; conditional)
Myristoyl-ACP + Malonyl-acyl-carrierprotein- => CO2 + 3-oxohexadecanoyl-acp + ACP (rxn05344; conditional)
  requires: (3-oxoacyl-[acyl-carrier-protein] synthase, KASII (EC 2.3.1.41) AND 3-oxoacyl-[acyl-carrier-protein] synthase, KASIII (EC 2.3.1.41)) OR 3-oxoacyl-[acyl-carrier-protein] synthase, KASI (EC 2.3.1.41)
Dodecanoyl-ACP + Malonyl-acyl-carrierprotein- => CO2 + 3-oxotetradecanoyl-acp + ACP (rxn05345; conditional)
  requires: (3-oxoacyl-[acyl-carrier-protein] synthase, KASII (EC 2.3.1.41) AND 3-oxoacyl-[acyl-carrier-protein] synthase, KASIII (EC 2.3.1.41)) OR 3-oxoacyl-[acyl-carrier-protein] synthase, KASI (EC 2.3.1.41)
Butyryl-ACP + Malonyl-acyl-carrierprotein- => CO2 + 3-Oxohexanoyl-[acp] + ACP (rxn05346; conditional)
  requires: (3-oxoacyl-[acyl-carrier-protein] synthase, KASII (EC 2.3.1.41) AND 3-oxoacyl-[acyl-carrier-protein] synthase, KASIII (EC 2.3.1.41)) OR 3-oxoacyl-[acyl-carrier-protein] synthase, KASI (EC 2.3.1.41)
Decanoyl-ACP + Malonyl-acyl-carrierprotein- => CO2 + 3-oxododecanoyl-acp + ACP (rxn05348; conditional)
  requires: (3-oxoacyl-[acyl-carrier-protein] synthase, KASII (EC 2.3.1.41) AND 3-oxoacyl-[acyl-carrier-protein] synthase, KASIII (EC 2.3.1.41)) OR 3-oxoacyl-[acyl-carrier-protein] synthase, KASI (EC 2.3.1.41)
H+ + Hexanoyl-ACP + Malonyl-acyl-carrierprotein- => CO2 + 3-oxooctanoyl-acp + ACP (rxn05350; conditional)
  requires: (3-oxoacyl-[acyl-carrier-protein] synthase, KASII (EC 2.3.1.41) AND 3-oxoacyl-[acyl-carrier-protein] synthase, KASIII (EC 2.3.1.41)) OR 3-oxoacyl-[acyl-carrier-protein] synthase, KASI (EC 2.3.1.41)
Acetyl-CoA + Malonyl-acyl-carrierprotein- <=> CoA + CO2 + Acetoacetyl-ACP (rxn08766; gapfilling)